Glucans biosynthesis protein C (mdoC, b1047, UniProt P75920)

Organism: Escherichia coli K-12 MG1655
EC: 2.1.-.-
General function: oligosaccharide metabolic process
Specific function: Necessary for the succinyl substitution of periplasmic glucans. Could catalyze the transfer of succinyl residues from the cytoplasmic side of the membrane to the nascent glucan backbones on the periplasmic side of the membrane.

Gene Ontology:
Function: glucan biosynthetic process; integral component of membrane; oligosaccharide metabolic process; plasma membrane; succinyltransferase activity; transferase activity, transferring one-carbon groups